# GntR regulon

Organism: Serratia proteamaculans 568
Source: RegPrecise 3
Regulator type: Transcription factor
Regulation mode: repressor
Size: 12 genes in 5 operons
Method: comparative genomics reconstruction; positions are relative to the first gene's start codon

Regulated operons:
Operon gadA-gadB-gadC
  Site: ATAAGTTACCGGTAACATTG at -131 (score 5.9)
  gadA (Spro_2136): Gluconate 2-dehydrogenase subunit (EC 1.1.99.3)
  gadB (Spro_2137): Gluconate 2-dehydrogenase, flavoprotein subunit (EC 1.1.99.3)
  gadC (Spro_2138): Gluconate 2-dehydrogenase, cytochrome C subunit (EC 1.1.99.3)
Operon gntK-gntU-edd-eda
  Sites: CAATGTTACCGATAACATGT at -73 (score 6.4); ACATGTTACCGGTAACAAAC at -59 (score 5.5)
  gntK (Spro_4497): Thermoresistant gluconokinase (EC 2.7.1.12)
  gntU (Spro_4498): Low-affinity gluconate transporter
  edd (Spro_4499): 6-phosphogluconate dehydratase (EC 4.2.1.12)
  eda (Spro_4500): 2-keto-3-deoxygluconate 6-phosphate aldolase (EC 4.1.2.14)
Operon gntT-gntK
  Sites: GGTTGTTACCGGTATCATGA at -185 (score 5.3); TCATGATACCGGTAACAATG at -171 (score 5.4)
  gntT (Spro_4651): High-affinity H+/gluconate symporter
  gntK (Spro_4650): Thermoresistant gluconokinase (EC 2.7.1.12)
Operon idnO-idnD
  Site: TcAcGTTAaaGGTAACAgcT at -120 (score 4.2)
  idnO (Spro_3288): Gluconate 5-dehydrogenase (EC 1.1.1.69)
  idnD (Spro_3287): L-idonate 5-dehydrogenase (EC 1.1.1.264)
Operon idnR
  Site: AGCTGTTACCTTTAACGTGA at -169 (score 4.4)
  idnR (Spro_3289): L-idonate utilization transcriptional regulator IdnR, LacI family

Biological process: Gluconate utilization
Effector: Gluconate
Regulator family: LacI
Regulator locus tag: Spro_4652
Regulog: GntR - Enterobacteriales
